VPS36: pathway-derived functional interactions
Reactome functional interaction network. Organism: Homo sapiens.

- VPS36 is functionally linked, without direction, to [same complex, same reaction] CHMP1A, VPS4A.
- VPS36 is functionally linked, without direction, to [same complex, shared input] CHMP2A, CHMP2B, CHMP3, CHMP4A, CHMP4B, CHMP4C, CHMP6, CHMP7, MVB12A, MVB12B, RPS27A, TSG101, UBA52, UBAP1, UBB, UBC, VPS28, VPS37A, VPS37B, VPS37C, VPS37D.
- VPS36 is functionally linked, without direction, to [same complex] SNF8, VPS25.